sciadopitysin
Mus musculus, Comparative Toxicogenomics Database, MeSH C086243

Sciadopitysin results in increased expression of protein:
- Bglap (PMID 23624148)

Interactions in context:
- sciadopitysin inhibits the reaction [Antimycin A results in increased expression of BGLAP protein] (PMID 23624148)
- sciadopitysin inhibits the reaction [Antimycin A results in increased expression of TNF protein] (PMID 23624148)

Effects on cell and tissue processes:
- sciadopitysin inhibits the reaction [Antimycin A affects ATP metabolic process], in Skull, Cell Line (PMID 23624148)
- sciadopitysin inhibits the reaction [Antimycin A results in increased cell death], in Skull, Cell Line (PMID 23624148)
- sciadopitysin inhibits the reaction [Antimycin A results in increased cellular response to toxic substance], in Skull, Cell Line (PMID 23624148)
- sciadopitysin affects glutathione metabolic process, in Skull, Cell Line (PMID 23624148)
- sciadopitysin inhibits the reaction [Antimycin A affects negative regulation of CREB transcription factor activity], in Skull, Cell Line (PMID 23624148)
- sciadopitysin inhibits the reaction [Antimycin A affects negative regulation of mitochondrial membrane potential], in Skull, Cell Line (PMID 23624148)
- sciadopitysin inhibits the reaction [Antimycin A affects negative regulation of protein phosphorylation], in Skull, Cell Line (PMID 23624148)
- sciadopitysin affects positive regulation of alkaline phosphatase activity, in Skull, Cell Line (PMID 23624148)
- sciadopitysin affects positive regulation of bone mineralization, in Skull, Cell Line (PMID 23624148)
- sciadopitysin affects positive regulation of collagen biosynthetic process, in Skull, Cell Line (PMID 23624148)
- sciadopitysin affects positive regulation of osteoblast differentiation, in Skull, Cell Line (PMID 23624148)
- sciadopitysin inhibits the reaction [Antimycin A affects positive regulation of reactive oxygen species metabolic process], in Skull, Cell Line (PMID 23624148)
- sciadopitysin inhibits the reaction [Antimycin A affects response to oxidative stress], in Skull, Cell Line (PMID 23624148)
